Equation: (20S)-ginsenoside Rb2 + 2 H2O = (20S)-ginsenoside C-Y + 2 D-glucose
Participants:
- (20S)-ginsenoside Rb2 [ginsenoside Rb2]: CHEBI:77152; formula C53H90O22, charge 0; SMILES CC(C)=CCC[C@](C)(O[C@@H]1O[C@H](CO[C@@H]2OC[C@H](O)[C@H](O)[C@H]2O)[C@@H](O)[C@H](O)[C@H]1O)[C@H]1CC[C@]2(C)[C@@H]1[C@H](O)C[C@@H]1[C@@]3(C)CC[C@H](O[C@@H]4O[C@H](CO)[C@@H](O)[C@H](O)[C@H]4O[C@@H]4O[C@H](CO)[C@@H](O)[C@H](O)[C@H]4O)C(C)(C)[C@@H]3CC[C@]12C
- 2 x H2O [water]: CHEBI:15377; formula H2O, charge 0; SMILES O
- (20S)-ginsenoside C-Y [ginsenoside C-Y]: CHEBI:77157; formula C41H70O12, charge 0; SMILES CC(C)=CCC[C@](C)(O[C@@H]1O[C@H](CO[C@@H]2OC[C@H](O)[C@H](O)[C@H]2O)[C@@H](O)[C@H](O)[C@H]1O)[C@H]1CC[C@]2(C)[C@@H]1[C@H](O)C[C@@H]1[C@@]3(C)CC[C@H](O)C(C)(C)[C@@H]3CC[C@]12C
- 2 x D-glucose [D-glucopyranose]: CHEBI:4167; formula C6H12O6, charge 0; SMILES OC[C@H]1OC(O)[C@H](O)[C@@H](O)[C@@H]1O
Reaction SMILES (left to right): [H][C@]12C[C@@H](O)[C@]3([H])[C@@]([H])([C@](C)(CCC=C(C)C)O[C@@H]4O[C@H](CO[C@@H]5OC[C@H](O)[C@H](O)[C@H]5O)[C@@H](O)[C@H](O)[C@H]4O)CC[C@@]3(C)[C@]1(C)CC[C@@]1([H])C(C)(C)[C@@H](O[C@@H]3O[C@H](CO)[C@@H](O)[C@H](O)[C@H]3O[C@@H]3O[C@H](CO)[C@@H](O)[C@H](O)[C@H]3O)CC[C@]21C.[H]O[H].[H]O[H]>>[H][C@]12C[C@@H](O)[C@]3([H])[C@@]([H])([C@](C)(CCC=C(C)C)O[C@@H]4O[C@H](CO[C@@H]5OC[C@H](O)[C@H](O)[C@H]5O)[C@@H](O)[C@H](O)[C@H]4O)CC[C@@]3(C)[C@]1(C)CC[C@@]1([H])C(C)(C)[C@@H](O)CC[C@]21C.OC[C@H]1OC(O)[C@H](O)[C@@H](O)[C@@H]1O.OC[C@H]1OC(O)[C@H](O)[C@@H](O)[C@@H]1O
Status: approved, chemically balanced.

Literature: PMID:22450790, PMID:23717145, PMID:20622122

Enzyme classification: EC 3.2.1.191, ginsenosidase type III
Cross-references: MetaCyc RXN-14600
Rhea entry RHEA:40739.
